Pathway figure: CD70-CD27 axis in oncology: the new kids on the block
Paper: The CD70-CD27 axis in oncology: the new kids on the block. Tal Flieswasser, et al. J Exp Clin Cancer Res. 2022;41:12. PMC8734249, F1
Candidate Homo sapiens genes, from OCR of the figure and alias matching: TRAF2, CD27, CD70
Candidate Mus musculus genes, from OCR of the figure and alias matching: Traf2, Cd27, Cd70

Caption: The CD70-CD27 axis in hematopoiesis and oncology. During normal hematopoietic development, expression of CD70 is tightly regulated and plays a role in priming, survival and differentiation for a subset of immune cells through NF-κB and c-Jun pathway activation via TRAF 2/5 leading. Alternatively, apoptosis can be induced by activating the caspase pathway via Siva. Reverse CD70 signaling can activate PI3K/Akt and MEK signaling pathways leading to regulation of cell expansion, differentiation and effector functions. In oncology CD70 and CD27 are frequently co-expressed on malignant cells which can deliver proliferation signals and a growth advantage to the malignant cells. Apart from improved growth, dysregulation of the axis can provide other tumor promoting effects via different signaling pathways. Figure created with BioRender.com. Abbreviations; CSC, cancer stem cell; HSC, hematopoietic stem cell; MEK, mitogen-activated protein kinase kinase; NFκB, nuclear factor kappa B; NK cell, natural killer cell; PI3K, phosphoinositide 3-kinase; sCD27, soluble CD27; TRAF 2/5, TNF receptor associated factor 2/5
